MNXR139737: R09852

Reaction: 19-Chloroproansamitocin = 20-O-Methyl-19-chloroproansamitocin
Not balanced or not checked.
Compounds:
- 19-Chloroproansamitocin (MNXM9725; chebi:181386), C25H32ClNO6, charge 0, SMILES CO[C@@H]1/C=C/C=C(\C)CC2=CC(=C(Cl)C(O)=C2)NC(=O)C[C@H](O)/C(C)=C/[C@H](C)[C@@H](O)CC1=O
- 20-O-Methyl-19-chloroproansamitocin (MNXM9900; keggC:C20135), C26H34ClNO6, charge 0, SMILES COC1=CC2=CC(=C1Cl)NC(=O)C[C@H](O)/C(C)=C/[C@H](C)[C@@H](O)CC(=O)[C@H](OC)/C=C/C=C(\C)C2

The same reaction in each source database:
- KEGG R09852: 19-Chloroproansamitocin <=> 20-O-Methyl-19-chloroproansamitocin
- ModelSEED rxn16693 (R09852): 19-Chloroproansamitocin = 20-O-Methyl-19-chloroproansamitocin
